Phospholipid metabolism in Thermus thermophilus (strain ATCC 27634 / DSM 579 / HB8)

Class: Lipid metabolism

Member: Phosphate acyltransferase, gene plsX (TTHA1746), UniProt Q5SHI4, EC 2.3.1.274
  a fatty acyl-[ACP] + phosphate = an acyl phosphate + holo-[ACP] [RHEA:42292]
  Location: Cytoplasm
  Evidence for the pathway: by sequence model
Member: Glycerol-3-phosphate acyltransferase, gene plsY (TTHA1203), UniProt Q5SJ11, EC 2.3.1.275
  an acyl phosphate + sn-glycerol 3-phosphate = a 1-acyl-sn-glycero-3-phosphate + phosphate [RHEA:34075]
  Location: Cell inner membrane; Multi-pass membrane protein
  Evidence for the pathway: by sequence model
